Pathway figure: The tentative pathway involved in IL-33 augmentation by PGE2
Paper: Endogenous prostaglandin E2 amplifies IL-33 production by macrophages through an E prostanoid (EP)2/EP4-cAMP-EPAC-dependent pathway. Sachin K. Samuchiwal, et al. J Biol Chem. 2017 May 19;292(20):8195-8206. PMC5437228, F8

Caption: Schematic of the tentative pathway involved in IL-33 augmentation by PGE2. Shown is a schematic of IL-33 augmentation by LPS-stimulated bmMFs in response to PGE2 acting through EPAC but not PKA.
